Organism: Homo sapiens
Assembly: Heterohexamer

Components:
- RPA2 (Replication protein A 32 kDa subunit, UniProt P15927), 2 copies
- RPA1 (Replication protein A 70 kDa DNA-binding subunit, UniProt P27694), 2 copies
- RPA3 (Replication protein A 14 kDa subunit, UniProt P35244), 2 copies

Reactome: REACT_3427.1
PDB structures: 1l1o
Evidence: physical interaction evidence used in manual assertion (ECO:0000353); intact:EBI-707116
References: PMID 10473346, PMID 9242902, PMID 16523492, PMID 11927569, PMID 9430682, PMID 17765923, PMID 17959650

Complex: Replication protein A complex, RPA2 variant
Complex Portal accession: CPX-1878
Also called: Replication factor A complex; RFA complex; ssDNA-binding protein complex; HSSB complec; RPA complex; Canonical replication protein A complex; Canonical RPA complex

Single-stranded DNA binding protein complex involved in all processes that involve single-stranded DNA (ssDNA) by binding to and protecting exposed ssDNA from nucleases and preventing formation of secondary structures. Forms a physical platform to recruit other factors to the DNA including those involved in DNA damage signaling, DNA repair, and DNA replication. RPA protects against inappropriate telomere recombination, and upon telomere uncapping, prevents cell proliferation by a checkpoint-independent pathway.

Properties: Complex formation is mediated by the C‐terminal helices of the three proteins arranged in parallel.

Gene Ontology: DNA replication factor A complex (GO:0005662); single-stranded DNA binding (GO:0003697); double-strand break repair via homologous recombination (GO:0000724); DNA replication (GO:0006260); nucleotide-excision repair (GO:0006289); telomere maintenance (GO:0000723)